# hsp90

Organism: Schizosaccharomyces pombe
Source: Gene Ontology annotations (PomBase)

Targets (8):
- tra1 (SPBP16F5.03c), SAGA complex, phosphatidylinositol pseudokinase subunit Tra1: target of ATP-dependent protein folding chaperone, experiment, PMID 31748520; target of ATP-dependent protein folding chaperone, author statement, during or as part of 'de novo' cotranslational protein folding, PMID 34686329
- tas3 (SPBC83.03c), RITS complex subunit 3: target of ATP-dependent protein folding chaperone, experiment, PMID 32499408
- poz1 (SPAC19G12.13c), protein Poz1: target of ATP-dependent protein folding chaperone, experiment, PMID 32499408
- tra2 (SPAC1F5.11c), phosphatidylinositol kinase-like protein Tra2: target of ATP-dependent protein folding chaperone, author statement, during or as part of 'de novo' cotranslational protein folding, PMID 34686329
- rad3 (SPBC216.05), ATR checkpoint kinase Rad3: target of ATP-dependent protein folding chaperone, author statement, during or as part of 'de novo' cotranslational protein folding, PMID 34686329
- tor2 (SPBC216.07c), TORC1 serine/threonine protein kinase Tor2: target of ATP-dependent protein folding chaperone, author statement, during or as part of 'de novo' cotranslational protein folding, PMID 34686329
- tor1 (SPBC30D10.10c), TORC2 serine/threonine protein kinase Tor1: target of ATP-dependent protein folding chaperone, author statement, during or as part of 'de novo' cotranslational protein folding, PMID 34686329
- tel1 (SPCC23B6.03c), ATM checkpoint kinase: target of ATP-dependent protein folding chaperone, author statement, during or as part of 'de novo' cotranslational protein folding, PMID 34686329

Regulator gene: SPAC926.04c, Hsp90 chaperone
